Signed pathway graph from Reactome. Organism: Homo sapiens.

H+ activates or gives rise to (+) CoA; Mevalonic acid; Squalene 2,3-oxide; H2O; Supraene; PPi; TPN
TPNH activates or gives rise to (+) CoA; Mevalonic acid; Squalene 2,3-oxide; H2O; Supraene; PPi; TPN
ATP activates or gives rise to (+) (R)-5-Diphosphomevalonate; Isopentenyl diphosphate; CO2; phosphate; (R)-5-Phosphomevalonate; ADP
O2 activates or gives rise to (+) Squalene 2,3-oxide; TPN; H2O
Acetoacetyl-CoA activates or gives rise to (+) HMG-CoA; CoA
Acetyl-CoA activates or gives rise to (+) HMG-CoA; CoA
FDFT (Mg2+ cofactor) activates or gives rise to (+) Presqualene diphosphate; TPN
GGPP synthase homooctamer activates or gives rise to (+) Geranyl diphosphate; Farnesyl diphosphate
Diphosphomevalonate decarboxylase homodimer activates or gives rise to (+) phosphate
HMGCS1 activates or gives rise to (+) CoA
Hydroxymethyl glutaryl CoA reductase homodimer activates or gives rise to (+) Mevalonic acid
Isopentenyl-diphosphate delta-isomerase (Mg2+ cofactor) activates or gives rise to (+) Dimethylallyl diphosphate
LSS activates or gives rise to (+) Lanosterol
Mevalonate kinase homodimer activates or gives rise to (+) ADP
PMVK activates or gives rise to (+) (R)-5-Diphosphomevalonate
Squalene monooxygenase (FAD cofactor) activates or gives rise to (+) H2O
(R)-5-Diphosphomevalonate activates or gives rise to (+) ADP; Isopentenyl diphosphate; CO2; phosphate
Isopentenyl diphosphate activates or gives rise to (+) Geranyl diphosphate; Dimethylallyl diphosphate; PPi; Farnesyl diphosphate
Dimethylallyl diphosphate activates or gives rise to (+) PPi; Geranyl diphosphate
Geranyl diphosphate activates or gives rise to (+) PPi; Farnesyl diphosphate
Farnesyl diphosphate activates or gives rise to (+) PPi; Presqualene diphosphate
Presqualene diphosphate activates or gives rise to (+) Supraene; PPi; TPN
Supraene activates or gives rise to (+) Squalene 2,3-oxide; TPN; H2O
H2O activates or gives rise to (+) HMG-CoA; CoA
HMG-CoA activates or gives rise to (+) CoA; TPN; Mevalonic acid
Mevalonic acid activates or gives rise to (+) (R)-5-Phosphomevalonate; ADP
(R)-5-Phosphomevalonate activates or gives rise to (+) ADP; (R)-5-Diphosphomevalonate
Squalene 2,3-oxide activates or gives rise to (+) Lanosterol

Genes (3): HMGCS1, LSS, PMVK

Pathway: Cholesterol biosynthesis